Curated chemical-gene interactions, Comparative Toxicogenomics Database
Organism: Labeo

The compound results in increased expression of protein:
- GPT (PMID 16334280)

Compound: decamethrin (MeSH C017180)
